EC 2.1.1.6, catechol O-methyltransferase (SABIO-RK enzyme)
Other names: S-adenosyl-L-methionine:catechol O-methyltransferase; COMT I; COMT II; S-COMT (soluble form of catechol-O-methyltransferase); MB-COMT (membrane-bound form of catechol-O-methyltransferase); catechol methyltransferase; catecholamine O-methyltransferase
Class: Transferases > Transferring one-carbon groups > Methyltransferases

Reactions measured:
- S-Adenosyl-L-methionine + Catechol <-> S-Adenosyl-L-homocysteine + Guaiacol
- S-Adenosyl-L-methionine + L-Noradrenaline <-> S-Adenosyl-L-homocysteine + L-Normetanephrine
- S-Adenosyl-L-methionine + L-Adrenaline <-> S-Adenosyl-L-homocysteine + L-Metanephrine
- S-Adenosyl-L-methionine + 3,4-Dihydroxyphenylacetate <-> S-Adenosyl-L-homocysteine + Homovanillate
- S-Adenosyl-L-methionine + Dopamine <-> S-Adenosyl-L-homocysteine + 3-Methoxytyramine
- S-Adenosyl-L-methionine + 3,4-Dihydroxyphenylethyleneglycol <-> S-Adenosyl-L-homocysteine + 3-Methoxy-4-hydroxyphenylethyleneglycol
- S-Adenosyl-L-methionine + 3,4-Dihydroxymandelate <-> S-Adenosyl-L-homocysteine + 3-Methoxy-4-hydroxymandelate